Text mining of the figure suggests these Homo sapiens genes: PRKAG1, MTOR, PRKAG2, PRKAA2, PRKAA1, PRKAB1, PRKAB2, PRKAG3, EIF4EBP1

Caption: Cordycepin presumably activates the AMPK by some unknown mechanism which further negatively regulates the translation of mTOR signaling transduction pathway by the formation of a translational repressor, 4-E-binding protein-1 (4EBP1)
Paper: Pharmacological and therapeutic potential of Cordyceps with special reference to Cordycepin. Hardeep S. Tuli, et al. 3 Biotech. 2014 Feb;4(1):1-12. PMC3909570, F4
Pathway figure: Cordycepin presumably activates the AMPK by some unknown mechanism which further negatively regulates the translation of mTOR signaling transduction pathway by the formation of a translational repressor, 4-E-binding protein-1 (4EBP1)
